Pathway figure: Effect of SCGB3A2 on TGFB signaling pathway
Paper: Secretoglobin 3A2 Suppresses Bleomycin-induced Pulmonary Fibrosis by Transforming Growth Factor β Signaling Down-regulation. Reiko Kurotani, et al. J Biol Chem. 2011 Jun 3;286(22):19682-19692. PMC3103347, F5
Automatic matches of the figure's words to Homo sapiens gene names (unchecked): TGFBR3, INHBA, FST, NOG, ENG, TGFBR2, SPP1, RUNX2, BAMBI, RUNX3, SMAD1, SMAD2, SMAD5, SMAD3, WNT11, STAT3, LIF, TNF, JUN, FOXH1, IFNG, BMP4, CREBBP, EGF, GAL, SKIL, FOS, SKI

Caption: Effect of SCGB3A2 on TGFβ signaling pathway. Pathway analysis of microarray data showed that the TGFβ signaling pathway was affected by administration of SCGB3A2. Median -fold differences from seven separate samples for each gene on which microarray analysis were run are color-coded based on the scale shown at the bottom left.
